Organism: Homo sapiens
Category: Metabolite Pathway / Metabolic

## Summary
Zinc phenolsulfonate is a drug that is not metabolized by the human body as determined by current research and biotransformer analysis. Zinc phenolsulfonate passes through the liver and is then excreted from the body mainly through the kidney.

## Proteins
Solute carrier organic anion transporter family member 1B1 (SLCO1B1, Q9Y6L6)

## Compounds and other labels in the diagram
Liver

## References
PMID 29126136, PMID 10358072, PMID 10601278, PMID 10644574

Pathway: Zinc phenolsulfonate Drug Metabolism (SMP0130543, PW132211)